MNXR120460: reaction in the MetaNetX namespace

Reaction: diphosphate (MNXM11) + an L-cysteinyl-[HlmE non-ribosomal peptide synthetase] (MNXM164537) + AMP (MNXM728294) = an HlmE non-ribosomal peptide synthetase (MNXM164535) + ATP (MNXM3) + L-cysteine (MNXM738068)
Mass and charge balanced.
Compounds:
- diphosphate (MNXM11; chebi:33019), HO7P2, charge -3, SMILES [H]OP(=O)([O-])OP(=O)([O-])[O-]
- an L-cysteinyl-[HlmE non-ribosomal peptide synthetase] (MNXM164537; metacycM:L-cysteinyl-HlmE), C17H31N4O9PS2*2, charge 0, SMILES [*]N[C@@H](COP(=O)([O-])OCC(C)(C)[C@@H](O)C(=O)NCCC(=O)NCCSC(=O)[C@@H]([NH3+])CS)C([*])=O
- AMP (MNXM728294; chebi:456215), C10H12N5O7P, charge -2, SMILES NC1=NC=NC2=C1N=CN2[C@@H]1O[C@H](COP(=O)([O-])[O-])[C@@H](O)[C@H]1O
- an HlmE non-ribosomal peptide synthetase (MNXM164535; metacycM:HlmE), C14H25N3O8PS*2, charge -1, SMILES [*]N[C@@H](COP(=O)([O-])OCC(C)(C)[C@@H](O)C(=O)NCCC(=O)NCCS)C([*])=O
- ATP (MNXM3; chebi:30616), C10H12N5O13P3, charge -4, SMILES NC1=NC=NC2=C1N=CN2[C@@H]1O[C@H](COP(=O)([O-])OP(=O)([O-])OP(=O)([O-])[O-])[C@@H](O)[C@H]1O
- L-cysteine (MNXM738068; chebi:35235), C3H7NO2S, charge 0, SMILES [NH3+][C@@H](CS)C(=O)[O-]
EC numbers: 6.3.2

The same reaction in each source database:
- MetaCyc RXN-16874: an HlmE non-ribosomal peptide synthetase + L-cysteine + ATP => an L-cysteinyl-[HlmE non-ribosomal peptide synthetase] + AMP + diphosphate
